LBA1472 - Lactobacillaceae
Lactobacillaceae, RegPrecise 3

Biological process: Sugar utilization
Regulator family: LacI
Regulator type: Transcription factor
Regulation mode: repressor
Genomes: Lactobacillus johnsonii NCC 533 (4 genes); Lactobacillus acidophilus NCFM (3 genes)
Most common sites: ATGTAACCGGTTACAT

Regulated gene orthologs, most conserved first:
- LBA1472 (Predicted sugar utilization transcriptional regulator, LacI family): 2 of 2 genomes (LJ1260, LBA1472)
- LBA1471 (Predicted permease, MSF family): 2 of 2 genomes (LJ1259, LBA1471)
- LBA1470 (Glycoside hydrolase, superfamily): 2 of 2 genomes (LJ1257, LBA1470)
